Reaction: 6-Phospho-D-gluconate + Nicotinamide hypoxanthine dinucleotide phosphate <-> H+ + CO2 + D-Ribulose 5-phosphate + Reduced nicotinamide hypoxanthine dinucleotide phosphate (SABIO-RK)

Haemophilus influenzae: phosphogluconate dehydrogenase (decarboxylating) (EC 1.1.1.44).
  Nicotinamide hypoxanthine dinucleotide phosphate + 6-Phospho-D-gluconate => Reduced nicotinamide hypoxanthine dinucleotide phosphate + H+ + D-Ribulose 5-phosphate + CO2; rate law Sequential; pH 7, 23 °C; Km(Nicotinamide hypoxanthine dinucleotide phosphate) 6.1e-05 M, Vmax 0.001183 mol s^-1 g^-1, concentration(6-Phospho-D-gluconate) 0.001 M